Malonyl-CoA biosynthesis in Enterobacter sp. (strain 638)

Class: Lipid metabolism

Sub-pathway: malonyl-CoA from acetyl-CoA
Step 1 of 1: Acetyl-coenzyme A carboxylase carboxyl transferase subunit alpha, gene accA (Ent638_0723), UniProt A4W6T0, EC 2.1.3.15
  N(6)-carboxybiotinyl-L-lysyl-[protein] + acetyl-CoA = N(6)-biotinyl-L-lysyl-[protein] + malonyl-CoA [RHEA:54728]
  Location: Cytoplasm
  Evidence for the pathway: by sequence model
Step 1 of 1: Acetyl-coenzyme A carboxylase carboxyl transferase subunit beta, gene accD (Ent638_2865), UniProt A4WCV0, EC 2.1.3.15
  N(6)-carboxybiotinyl-L-lysyl-[protein] + acetyl-CoA = N(6)-biotinyl-L-lysyl-[protein] + malonyl-CoA [RHEA:54728]
  Cofactors: Zn(2+)
  Location: Cytoplasm
  Function: Component of the acetyl coenzyme A carboxylase (ACC) complex. Biotin carboxylase (BC) catalyzes the carboxylation of biotin on its carrier protein (BCCP) and then the CO(2) group is transferred by the transcarboxylase to acetyl-CoA to form malonyl-CoA.
  Evidence for the pathway: by sequence model
